Candidate Homo sapiens genes, from OCR of the figure and alias matching: AQP7, GSR, GSTP1, PREP, PGD, PRDX6

Caption: Functional Analysis of the top (A) Free Radical Scavenging and Molecular Transport and (B) Reproductive system diseases Network by Ingenuity Pathway Analysis (IPA) software (https://digitalinsights.qiagen.com/IPA, accessed on 14 October 2025) of the differentially expressed lysine acetylated proteins (DEPs) from IIP group with respect to control group
Paper: Spermatozoa Proteins Involved in ROS Generation and Antioxidant Defense Are Differentially Acetylated in Idiopathic Infertility. Lisa Goutami, et al. Antioxidants (Basel). 2025 Dec;14(12). PMC12729651, F4
Pathway figure: Functional Analysis of the top (A) Free Radical Scavenging and Molecular Transport and (B) Reproductive system diseases Network by Ingenuity Pathway Analysis (IPA) software (https://digitalinsights
